Reaction: H2O2 + 2 2,4-Dichlorophenol <-> HCl + 2-Chloro-6-(2,4-dichlorophenoxy)-1,4-benzoquinone (SABIO-RK)

Armoracia rusticana: peroxidase (EC 1.11.1.7), PRXC1A (P00433), HRPE5 (P59121), PRXC1B (P15232), HRPN (Q42517), HRPA2 (P80679), PRXC3 (P17180), PRXC2 (P17179). Source: Oxidation of 2,4-dichlorophenol catalyzed by horseradish peroxidase: characterization of the reaction mechanism by UV-visible spectroscopy and mass spectrometry (PMID 12763662).
  - 2,4-Dichlorophenol + H2O2 => HCl + 2-Chloro-6-(2,4-dichlorophenoxy)-1,4-benzoquinone
Armoracia rusticana: peroxidase (EC 1.11.1.7), HRPA2 (P80679), PRXC3 (P17180), PRXC1A (P00433), PRXC1B (P15232), HRPN (Q42517), PRXC2 (P17179), HRPE5 (P59121). Source: Oxidation of 2,4-dichlorophenol catalyzed by horseradish peroxidase: characterization of the reaction mechanism by UV-visible spectroscopy and mass spectrometry (PMID 12763662).
  - H2O2 + 2,4-Dichlorophenol => 2-Chloro-6-(2,4-dichlorophenoxy)-1,4-benzoquinone + HCl